HNRNPA2B1: pathway-derived functional interactions
Reactome functional interaction network. Organism: Homo sapiens.

HNRNPA2B1 acts on [catalysis, same complex, shared input] ACIN1, AQR, BCAS2, BUD13, BUD31, C9ORF78, CACTIN, CASC3, CCAR1, CCDC12, CDC40, CDC5L, CHERP, CRNKL1, CTNNBL1, CWC15, CWC22, CWC25, CWC27, DDX41, DDX42, DDX46, DHX16, DHX35, DHX38, DHX8, DNAJC8, EIF4A3, FAM32A, FAM50A, GPATCH1, GPKOW, HSPA8, ISY1, LENG1, MAGOH, MAGOHB, MFAP1, NKAP, NSRP1, PHF5A, PLRG1, PNN, PPIE, PPIG, PPIL1, PPIL2, PPIL3, PPIL4, PPP1R8, PPWD1, PRCC, PRKRIP1, PRPF18, PRPF19, PRPF38A, PUF60, RBM17, RBM22, RBM5, RBM8A, RBMX2, RNF113A, RNPS1, SAP18, SDE2, SF3A1, SF3A2, SF3A3, SF3B1, SF3B2, SF3B3, SF3B4, SF3B5, SF3B6, SLU7, SMNDC1, SNIP1, SNRPA1, SNRPB2, SNRPN, SNW1, STEEP1, SYF2, TCERG1, U2SURP, UBL5, UPF3B, WBP4, WDR70, XAB2, YJU2, ZMAT2, ZNF830.
HNRNPA2B1 acts on [catalysis, shared input] CWF19L2, GCFC2, TFIP11.
HNRNPA2B1 acts on and is acted on by [catalysis, same complex, shared input] DHX15, PQBP1, SNRPB, SNRPD1, SNRPD2, SNRPD3, SNRPE, SNRPF, SNRPG, WBP11.
HNRNPA2B1 is acted on by [expression control] TAF7.
HNRNPA2B1 is functionally linked, without direction, to [same complex, shared input] ALYREF, DDX23, DDX39B, DDX5, DHX9, EFTUD2, GTF2F1, GTF2F2, HTATSF1, IK, LSM2, LSM3, LSM4, LSM5, LSM6, LSM7, LSM8, LUC7L3, MTREX, NCBP1, NCBP2, POLR2A, POLR2B, POLR2C, POLR2D, POLR2E, POLR2F, POLR2G, POLR2H, POLR2I, POLR2J, POLR2K, POLR2L, PPIH, PRP4K, PRPF3, PRPF31, PRPF4, PRPF40A, PRPF6, PRPF8, RBM25, RBM39, RBM42, RBM7, SART1, SF1, SMU1, SNRNP200, SNRNP27, SNRNP40, SNRNP70, SNRPA, SNRPC, SNU13, SRRM1, SRRM2, SRRT, SUGP1, TXNL4A, U2AF1, U2AF1L4, U2AF2, USP39.
HNRNPA2B1 is functionally linked, without direction, to [same complex] CD2BP2, CLP1, CPSF1, CPSF2, CPSF3, CPSF4, CPSF6, CPSF7, CSTF1, CSTF2, CSTF2T, CSTF3, ELAVL1, ELAVL2, FIP1L1, FUS, HNRNPA0, HNRNPA1, HNRNPA3, HNRNPC, HNRNPD, HNRNPF, HNRNPH1, HNRNPH2, HNRNPK, HNRNPL, HNRNPM, HNRNPR, HNRNPU, HNRNPUL1, NUDT21, PABPN1, PAPOLA, PCBP1, PCBP2, PCF11, PTBP1, RBMX, SRSF1, SRSF11, SRSF2, SRSF3, SRSF4, SRSF5, SRSF6, SRSF7, SRSF9, SYMPK, WDR33, YBX1.